IL4R (interleukin 4 receptor)
Homo sapiens, PhosphoSitePlus regulatory sites

Protein type: Membrane protein, integral; Receptor, cytokine
UniProt: P24394

Modified sites with a known effect (3):
- Y497 phosphorylation: VIAGNPAyRSFSNSL | process: apoptosis, inhibited | PMID 9670964
- Y575 phosphorylation: VSAPTSGyQEFVHAV | function: molecular association, regulation | protein binding: GRB2 (induced) | note: Y575 and Arg576 (pY575R576) | PMID 27479084
- Y713 phosphorylation: SLGSGIVySALTCHL | function: molecular association, regulation | process: apoptosis, inhibited; cell growth, altered | protein binding: SHIP (induced) | PMID 11714803; 9670964
